Cd247 (MGI:MGI:88334)
Organism: Mus musculus
Type: Gene Ontology causal activity model

Annotated activities:
- Cd247 acts causally upstream of or within interleukin-2 production [PMID 15184345]
- Cd247 acts causally upstream of or within T cell receptor signaling pathway (occurs in thymocyte) [PMID 11435465]
- Cd247 acts causally upstream of or within positive regulation of protein localization to cell surface [PMID 15184345]
- Cd247 has protein binding; input Cd3e [PMID 11390434]
- Cd247 has protein binding; input Zap70 [PMID 8196616]
Other statements:
- Cd247 (located in cytoplasm) [PMID 11390434]
- Cd247 (located in plasma membrane) [GO_REF:0000008]
- Cd247 (part of T cell receptor complex) [GO_REF:0000008]
- Cd247 (part of alpha-beta T cell receptor complex (part of T cell)) [PMID 9208839]
- Cd247 (part of alpha-beta T cell receptor complex (part of alpha-beta T cell)) [PMID 9064344]